Reaction: H(+) (MNXM1) + O2 (MNXM735438) + NADPH (MNXM738702) + atorvastatin lactone (MNXM744660) = NADP(+) (MNXM5) + 2-hydroxy-atorvastatin-lactone / ortho-hydroxy-atorvastatin lactone (MNXM744413) + H2O (WATER)
Mass and charge balanced.
Compounds:
- H(+) (MNXM1; mnx:PROTON), H, charge 1, SMILES [H+]
- O2 (MNXM735438; chebi:15379), O2, charge 0, SMILES O=O
- NADPH (MNXM738702; chebi:57783), C21H26N7O17P3, charge -4, SMILES NC(=O)C1=CN([C@@H]2O[C@H](COP(=O)([O-])OP(=O)([O-])OC[C@H]3O[C@@H](N4C=NC5=C4N=CN=C5N)[C@H](OP(=O)([O-])[O-])[C@@H]3O)[C@@H](O)[C@H]2O)C=CC1
- atorvastatin lactone (MNXM744660; chebi:233896), C33H33FN2O4, charge 0, SMILES CC(C)C1=C(C(=O)NC2=CC=CC=C2)C(C2=CC=CC=C2)=C(C2=CC=C(F)C=C2)N1CC[C@@H]1C[C@@H](O)CC(=O)O1
- NADP(+) (MNXM5; chebi:58349), C21H25N7O17P3, charge -3, SMILES NC(=O)C1=CC=C[N+]([C@@H]2O[C@H](COP(=O)([O-])OP(=O)([O-])OC[C@H]3O[C@@H](N4C=NC5=C4N=CN=C5N)[C@H](OP(=O)([O-])[O-])[C@@H]3O)[C@@H](O)[C@H]2O)=C1
- 2-hydroxy-atorvastatin-lactone / ortho-hydroxy-atorvastatin lactone (MNXM744413; biggM:2hatvlac), C33H33FN2O5, charge 0, SMILES CC(C)C1=C(C(=O)NC2=CC=CC=C2O)C(C2=CC=CC=C2)=C(C2=CC=C(F)C=C2)N1CCC1CC(O)CC(=O)O1
- H2O (WATER; mnx:WATER), H2O, charge 0, SMILES [H]O[H]

The same reaction in each source database:
- BiGG: H2O H2O + Nicotinamide adenine dinucleotide phosphate + 2-hydroxy-atorvastatin-lactone / ortho-hydroxy-atorvastatin lactone = H+ + Nicotinamide adenine dinucleotide phosphate - reduced + O2 O2 + Atorvastatin-lactone
- VMH: O2 + h + Nicotinamide adenine dinucleotide phosphate - reduced + atorvastatin-lactone => Water + Nicotinamide adenine dinucleotide phosphate + 2-hydroxy-atorvastatin-lactone / ortho-hydroxy-atorvastatin lactone

Names: Oxidation of atorvastatin lactone to 2-hydroxy-atorvastatin-lactone in hepatocytes

Source identifiers: BiGG 2HATVLACOXDhc, VMH 2HATVLACOXDhc
MetaNetX MNXR153872
